Curated chemical-gene interactions, Comparative Toxicogenomics Database
Organism: Coris julis

The compound results in increased expression of protein:
- SSTR2 (PMID 15811591)

The compound results in decreased expression of protein:
- SSTR5 (PMID 15811591)

Compound: bisphenol A (MeSH C006780)
